Category: Basal body;Centrosome;Primary cilium
Organism: Homo sapiens
Source: HPA subcellular, additional location

Members (3):
CEP89, IFT81, WASHC5